EC 1.1.1.85: 3-isopropylmalate dehydrogenase (BRENDA) (part 4 of 8)
Reaction: (2R,3S)-3-isopropylmalate + NAD+ = (2S)-2-isopropyl-3-oxosuccinate + NADH + H+

kcat (continued):
- 0.88 s-1 for NADP+ (pH 7.3, 21°C, reaction with isopropylmalate, mutant enzyme S226R); Thermus thermophilus [Chen 1996]
- 0.96 s-1 for D-3-t-butylmalate (pH 8.0); Sulfurisphaera tokodaii [Suzuki 1997]
- 1.2 s-1 for (2R,3S)-3-isopropylmalate (acIPMDH-ML, pH 8.0, 25°C); synthetic construct [Furukawa 2020]
- 1.2 s-1 for NAD+ (acIPMDH-ML, pH 8.0, 25°C); synthetic construct [Furukawa 2020]
- 1.2 s-1 for NAD+ (pH 8.0, 40°C, mutant V126A); Thermus thermophilus [Suzuki 2002]
- 1.5 s-1 for NAD+ (pH 8.0, 40°C, mutant V126S); Thermus thermophilus [Suzuki 2002]
- 1.6 s-1 for (2R,3S)-3-isopropylmalate (mutant S72I/R85M/Y86A/M208T/F217Y/V238M/R310M, pH 8.0, 37°C); Thermus thermophilus [Suzuki 2010]
- 1.62 s-1 for (2R,3S)-3-isopropylmalate (mutant enzyme R174K, at pH 7.5 and 25°C); Arabidopsis thaliana [Lee 2016]
- 1.66 s-1 for isopropylmalate (pH 7.3, 21°C, reaction with NADP+, wild-type enzyme); Thermus thermophilus [Dean 1995]
- 1.66 s-1 for NADP+ (pH 7.3, 21°C, reaction with isopropylmalate, wild-type enzyme); Thermus thermophilus [Dean 1995]
- 1.7 s-1 for (2R,3S)-3-isopropylmalate (ancIPMDH-IQ, pH 8.0, 25°C); synthetic construct [Furukawa 2020]
- 1.7 s-1 for NAD+ (ancIPMDH-IQ, pH 8.0, 25°C); synthetic construct [Furukawa 2020]
- 1.7 s-1 for NAD+ (pH 8.0, 40°C, mutant V126G); Thermus thermophilus [Suzuki 2002]
- 1.8 s-1 for (2R,3S)-3-isopropylmalate (mutant E57V/S72I/R85M/Y86A/M208T/F217Y/R310M, pH 8.0, 37°C); Thermus thermophilus [Suzuki 2010]
- 1.9 s-1 for NAD+ (pH 8.0, 40°C, mutant V126T); Thermus thermophilus [Suzuki 2002]
- 1.91 s-1 for isopropylmalate (pH 7.3, 21°C, reaction with NAD+, mutant enzyme S226R/D278K/I279Y); Thermus thermophilus [Chen 1996]
- 1.91 s-1 for NAD+ (pH 7.3, 21°C, reaction with isopropylmalate, mutant enzyme S226R/D278K/I279Y); Thermus thermophilus [Chen 1996]
- 10 s-1 for (2R,3S)-3-isopropylmalate (pressure 250 MPa, 20°C, pH not specified in the publication); Shewanella benthica [Kasahara 2009]
- 10 s-1 for NAD+ (pH 8.0, 60°C, V126G); Thermus thermophilus [Suzuki 2002]
- 10.2 s-1 for NAD+ (pH 7.6, 70°C, recombinant mutant V181T); Thermus thermophilus [Watanabe 2006a]
- 10.3 s-1 for NAD+ (mutant enzyme I268A, at pH 7.6 and 25°C); Shewanella benthica [Hamajima 2016]
- 10.6 s-1 for malate (pH 7.3, 21°C, reaction with NAD+, wild-type enzyme); Thermus thermophilus [Dean 1995]
- 10.6 s-1 for NAD+ (pH 7.3, 21°C, reaction with malate, wild-type enzyme); Thermus thermophilus [Dean 1995]
- 10.7 s-1 for (2R,3S)-3-isopropylmalate (pH 8.0, 40°C, mutant enzyme G43A); Thermus thermophilus [Suzuki 2001]
- 10.7 s-1 for NAD+ (pH 8.0, 40°C, mutant enzyme G43A); Thermus thermophilus [Suzuki 2001]
- 100 s-1 for (2R,3S)-3-isopropylmalate (55°C, mutant enzyme A172D); Thermus thermophilus [Akanuma 1997]
- 100 s-1 for (2R,3S)-3-isopropylmalate (pH 8.0, 70°C, mutant enzyme G376A); Thermus thermophilus [Suzuki 2001]
- 100 s-1 for NAD+ (55°C, mutant enzyme A172D); Thermus thermophilus [Akanuma 1997]
- 100 s-1 for NAD+ (pH 8.0, 70°C, mutant enzyme G376A); Thermus thermophilus [Suzuki 2001]
- 107 s-1 for (2R,3S)-3-isopropylmalate (55°C, wild-type enzyme); Thermus thermophilus [Akanuma 1997]
- 107 s-1 for NAD+ (55°C, wild-type enzyme); Thermus thermophilus [Akanuma 1997]
- 11 s-1 for NAD+ (pH 8.0, 40°C, mutant V126F); Thermus thermophilus [Suzuki 2002]
- 11.2 s-1 for NAD+ (pH 7.6, 70°C, recombinant mutant D184H); Thermus thermophilus [Watanabe 2006a]
- 111 s-1 for (2R,3S)-3-isopropylmalate (55°C, mutant enzyme A172Q); Thermus thermophilus [Akanuma 1997]
- 111 s-1 for NAD+ (55°C, mutant enzyme A172Q); Thermus thermophilus [Akanuma 1997]
- 117 s-1 for (2R,3S)-3-isopropylmalate (55°C, mutant enzyme A172E and A172N); Thermus thermophilus [Akanuma 1997]
- 117 s-1 for NAD+ (55°C, mutant enzyme A172E and A172N); Thermus thermophilus [Akanuma 1997]
- 12 s-1 for (2R,3S)-3-isopropylmalate (pH 7.5, 37°C); Escherichia coli [Khan 2020]
- 12.4 s-1 for 3-isopropylmalate (mutant Glu253Val); Bacillus subtilis [Ohkuri 2007]
- 13 s-1 for (2R,3S)-3-isopropylmalate (pressure 200 MPa, 20°C, pH not specified in the publication); Shewanella benthica [Kasahara 2009]
- 13 s-1 for NAD+ (pH 8.0, 60°C, mutant V126S); Thermus thermophilus [Suzuki 2002]
- 13.2 s-1 for NAD+ (pH 7.6, 70°C, recombinant mutant V181T/P324T/A335E); Thermus thermophilus [Watanabe 2006a]
- 13.4 s-1 for NAD+ (pH 7.6, 70°C, recombinant wild-type enzyme); Thermus thermophilus [Watanabe 2006a]
- 13.7 s-1 for 3-isopropylmalate (mutant Glu253Leu); Bacillus subtilis [Ohkuri 2007]
- 13.8 s-1 for NAD+ (pH 7.6, 70°C, recombinant mutant P324T); Thermus thermophilus [Watanabe 2006a]
- 14 s-1 for (2R,3S)-3-isopropylmalate (pressure 0.1 MPa, 20°C, pH not specified in the publication); Shewanella oneidensis [Kasahara 2009]
- 14 s-1 for (2R,3S)-3-isopropylmalate (pressure 100 MPa, 20°C, pH not specified in the publication); Shewanella benthica [Kasahara 2009]
- 14 s-1 for (2R,3S)-3-isopropylmalate (pressure 150 MPa, 20°C, pH not specified in the publication); Shewanella benthica [Kasahara 2009]
- 14.6 s-1 for NAD+ (pH 7.6, 70°C, recombinant mutant P56E); Thermus thermophilus [Watanabe 2006a]
- 14.8 s-1 for (2R,3S)-3-isopropylmalate (mutant enzyme M106L, at pH 7.6 and 25°C); Shewanella benthica [Hamajima 2016]
- 14.9 s-1 for 3-isopropylmalate (wild-type); Bacillus subtilis [Ohkuri 2007]
- 15 s-1 for (2R,3S)-3-isopropylmalate (pressure 0.1 MPa, 20°C, pH not specified in the publication); Shewanella benthica [Kasahara 2009]
- 15 s-1 for (2R,3S)-3-isopropylmalate (pressure 50 MPa, 20°C, pH not specified in the publication); Shewanella oneidensis [Kasahara 2009]
- 15 s-1 for NAD+ (pH 7.6, 70°C, recombinant mutants F53L and V61I); Thermus thermophilus [Watanabe 2006a]
- 15 s-1 for NAD+ (pH 8.0, 60°C, mutant V126T); Thermus thermophilus [Suzuki 2002]
- 15.2 s-1 for NAD+ (mutant enzyme M106L, at pH 7.6 and 25°C); Shewanella benthica [Hamajima 2016]
- 15.6 s-1 for NAD+ (mutant enzyme S266A, at pH 7.6 and 25°C); Shewanella oneidensis [Hamajima 2016]
- 16.1 s-1 for (2R,3S)-3-isopropylmalate (mutant enzyme A268I, at pH 7.6 and 25°C); Shewanella oneidensis [Hamajima 2016]
- 16.4 s-1 for (2R,3S)-3-isopropylmalate (wild type enzyme, at pH 7.6 and 25°C); Shewanella benthica [Hamajima 2016]
- 16.7 s-1 for (2R,3S)-3-isopropylmalate (mutant enzyme S266A, at pH 7.6 and 25°C); Shewanella oneidensis [Hamajima 2016]
- 163 s-1 for (2R,3S)-3-isopropylmalate (60°C, pH 7.6, wild-type enzyme); Thermus thermophilus [Kotsuka 1996]
- 163 s-1 for NAD+ (60°C, pH 7.6, wild-type enzyme); Thermus thermophilus [Kotsuka 1996]
- 17 s-1 for (2R,3S)-3-isopropylmalate (pressure 50 MPa, 20°C, pH not specified in the publication); Shewanella benthica [Kasahara 2009]
- 17.1 s-1 for NAD+ (wild type enzyme, at pH 7.6 and 25°C); Shewanella oneidensis [Hamajima 2016]
- 17.4 s-1 for (2R,3S)-3-isopropylmalate (wild type enzyme, at pH 7.6 and 25°C); Shewanella oneidensis [Hamajima 2016]
- 17.4 s-1 for NAD+ (mutant enzyme A268I, at pH 7.6 and 25°C); Shewanella oneidensis [Hamajima 2016]
- 17.7 s-1 for (2R,3S)-3-isopropylmalate (pH 8.0, 40°C, mutant enzyme G376A); Thermus thermophilus [Suzuki 2001]
- 17.7 s-1 for NAD+ (pH 7.6, 70°C, recombinant mutant R58L); Thermus thermophilus [Watanabe 2006a]
- 17.7 s-1 for NAD+ (pH 8.0, 40°C, mutant enzyme G376A); Thermus thermophilus [Suzuki 2001]
- 18 s-1 for NAD+ (pH 8.0, 40°C, mutant V126M); Thermus thermophilus [Suzuki 2002]
- 18.2 s-1 for NAD+ (pH 7.6, 70°C, recombinant mutants S261N and A335E); Thermus thermophilus [Watanabe 2006a]
- 18.7 s-1 for NAD+ (wild type enzyme, at pH 7.6 and 25°C); Shewanella benthica [Hamajima 2016]
- 19 s-1 for isopropylmalate (pH 7.6, 40°C); Thermus thermophilus [Wallon 1997b]
- 19 s-1 for NAD+ (pH 7.6, 40°C, reaction with isopropylmalate); Thermus thermophilus [Wallon 1997b]
- 2 s-1 for (2R,3S)-3-isopropylmalate (mutant enzyme V235A, at pH 7.5 and 25°C); Arabidopsis thaliana [Lee 2016]
- 2-3.7 s-1 for NAD+ (mutant enzyme A266S, at pH 7.6 and 25°C); Shewanella benthica [Hamajima 2016]
- 2.36 s-1 for (2R,3S)-3-isopropylmalate (pH 8.0, 40°C, wild-type enzyme); Thermus thermophilus [Suzuki 2001]
- 2.36 s-1 for NAD+ (pH 8.0, 40°C, wild-type enzyme); Thermus thermophilus [Suzuki 2001]
- 2.4 s-1 for NAD+ (pH 8.0, 40°C, wild-type); Thermus thermophilus [Suzuki 2002]
- 2.4 s-1 for NAD+ (pH 8.0, 40°C, wild-type enzyme); Thermus thermophilus [Akanuma 2019]
- 2.41 s-1 for (2R,3S)-3-isopropylmalate (pH 8.0, 40°C, mutant enzyme C275T); Thermus thermophilus [Suzuki 2001]
- 2.41 s-1 for NAD+ (pH 8.0, 40°C, mutant enzyme C275T); Thermus thermophilus [Suzuki 2001]
- 2.7 s-1 for 3-tert-butylmalate; Acidithiobacillus ferrooxidans [Matsunami 1998]
- 2.7 s-1 for D-3-isopentylmalate (pH 8.0); Sulfurisphaera tokodaii [Suzuki 1997]
- 2.9 s-1 for (2R,3S)-3-isopropylmalate (mutant H15Y/E57V/S72I/R85M/Y86A/M208T/F217Y/V238M/R310M, pH 8.0, 37°C); Thermus thermophilus [Suzuki 2010]
- 2.9 s-1 for (2R,3S)-3-isopropylmalate (pH 7.6, 20°C, quenched flow experiment); Thermus thermophilus [Graczer 2013]
- 20 s-1 for 3-isoamylmalate; Acidithiobacillus ferrooxidans [Matsunami 1998]
- 20 s-1 for NAD+ (pH 8.0, 60°C, wild-type); Thermus thermophilus [Suzuki 2002]
- 20.4 s-1 for (2R,3S)-3-isopropylmalate (mutant enzyme A266S, at pH 7.6 and 25°C); Shewanella benthica [Hamajima 2016]
- 21 s-1 for NAD+ (pH 8.0, 60°C, mutant V126E); Thermus thermophilus [Suzuki 2002]
- 21.3 s-1 for NAD+ (pH 7.6, 70°C, recombinant mutant H197K); Thermus thermophilus [Watanabe 2006a]
- 22 s-1 for (2R,3S)-3-isopropylmalate (acIPMDH-ML, pH 8.0, 70°C); synthetic construct [Furukawa 2020]
- 22 s-1 for (2R,3S)-3-isopropylmalate (ancIPMDH-IQ, pH 8.0, 70°C); synthetic construct [Furukawa 2020]
- 22 s-1 for NAD+ (acIPMDH-ML, pH 8.0, 70°C); synthetic construct [Furukawa 2020]
- 22 s-1 for NAD+ (ancIPMDH-IQ, pH 8.0, 70°C); synthetic construct [Furukawa 2020]
- 220 s-1 for (2R,3S)-3-isopropylmalate (60°C, pH 7.6, mutant enzyme A172V); Thermus thermophilus [Kotsuka 1996]
- 220 s-1 for NAD+ (60°C, pH 7.6, pH 7.6, mutant enzyme A172V); Thermus thermophilus [Kotsuka 1996]
- 25.2 s-1 for NAD+ (pH 7.6, 70°C, recombinant mutant L134N/V181T/P324T/A335E); Thermus thermophilus [Watanabe 2006a]
- 28 s-1 for (2R,3S)-3-isopropylmalate; Acidithiobacillus ferrooxidans [Matsunami 1998]
- 28 s-1 for 3-methylmalate; Acidithiobacillus ferrooxidans [Matsunami 1998]
- 29.9 s-1 for NAD+ (pH 7.6, 70°C, recombinant mutant L134N); Thermus thermophilus [Watanabe 2006a]
- 3.1 s-1 for (2R,3S)-3-isopropylmalate (mutant enzyme L133A, at pH 7.5 and 25°C); Arabidopsis thaliana [Lee 2016]
- 3.1 s-1 for (2R,3S)-3-isopropylmalate (pressure 250 MPa, 20°C, pH not specified in the publication); Shewanella oneidensis [Kasahara 2009]
- 3.1 s-1 for D-3-ethylmalate (pH 8.0); Sulfurisphaera tokodaii [Suzuki 1997]
- 3.1 s-1 for D-3-isobutylmalate (pH 8.0); Sulfurisphaera tokodaii [Suzuki 1997]
- 3.4 s-1 for (2R,3S)-3-isopropylmalate (pH 7.6, 20°C, stopped flow experiment); Thermus thermophilus [Graczer 2013]
- 3.5 s-1 for D-3-methylmalate (pH 8.0); Sulfurisphaera tokodaii [Suzuki 1997]
- 3.5 s-1 for NAD+ (pH 8.0, 40°C, mutant V126E); Thermus thermophilus [Suzuki 2002]
- 3.6 s-1 for D-3-isopropylmalate (pH 8.0); Sulfurisphaera tokodaii [Suzuki 1997]
- 3.8 s-1 for 3-isopropylmalate (pH 7.5, 70°C, recombinant mutant F3S/S232G); Sulfurisphaera tokodaii [Sasaki 2008]
- 3.83 s-1 for (2R,3S)-3-isopropylmalate (mutant F137L, pH not specified in the publication, temperature not specified in the publication); Arabidopsis thaliana [He 2011a]
- 3.97 s-1 for (2R,3S)-3-isopropylmalate (wild type enzyme, in the presence of K+, at pH 7.6 and 20°C); Thermus thermophilus [Graczer 2015]
- 30.5 s-1 for NAD+ (pH 8.0, 60°C, mutant V126I); Thermus thermophilus [Suzuki 2002]
- 38 s-1 for 3-ethylmalate; Acidithiobacillus ferrooxidans [Matsunami 1998]
- 4 s-1 for malate; Sulfurisphaera tokodaii [Suzuki 1997]
- 4.3 s-1 for (2R,3S)-3-isopropylmalate (acIPMDH-ML, pH 8.0, 40°C); synthetic construct [Furukawa 2020]
- 4.3 s-1 for NAD+ (acIPMDH-ML, pH 8.0, 40°C); synthetic construct [Furukawa 2020]
- 4.57 s-1 for (2R,3S)-3-isopropylmalate (wild type enzyme, at pH 7.5 and 25°C); Arabidopsis thaliana [Lee 2016]
- 4.6 s-1 for (2R,3S)-3-isopropylmalate (ancIPMDH-IQ, pH 8.0, 40°C); synthetic construct [Furukawa 2020]
- 4.6 s-1 for NAD+ (ancIPMDH-IQ, pH 8.0, 40°C); synthetic construct [Furukawa 2020]
- 4.69 s-1 for malate (pH 7.3, 21°C, reaction with NADP+, wild-type enzyme); Thermus thermophilus [Dean 1995]
- 4.69 s-1 for NADP+ (pH 7.3, 21°C, reaction with malate, wild-type enzyme); Thermus thermophilus [Dean 1995]
- 40 s-1 for (2R,3S)-3-isopropylmalate (wild type enzyme, at pH 7.6 and 20°C); Thermus thermophilus [Graczer 2016]
- 42 s-1 for NAD+ (pH 8.0, 60°C, mutant V126F); Thermus thermophilus [Suzuki 2002]
- 44.5 s-1 for NAD+ (pH 8.0, 60°C, mutant V126L); Thermus thermophilus [Suzuki 2002]
- 44.7 s-1 for (2R,3S)-3-isopropylmalate (pH 8.0, 70°C, mutant enzyme C275T); Thermus thermophilus [Suzuki 2001]
- 44.7 s-1 for NAD+ (pH 8.0, 70°C, mutant enzyme C275T); Thermus thermophilus [Suzuki 2001]
- 45.8 s-1 for (2R,3S)-3-isopropylmalate (pH 8.0, 70°C, wild-type enzyme); Thermus thermophilus [Suzuki 2001]
- 45.8 s-1 for NAD+ (pH 8.0, 70°C, wild-type enzyme); Thermus thermophilus [Suzuki 2001]
- 48.1 s-1 for (2R,3S)-3-isopropylmalate (mutant enzyme L106M, at pH 7.6 and 25°C); Shewanella oneidensis [Hamajima 2016]
- 5 s-1 for malate; Acidithiobacillus ferrooxidans [Matsunami 1998]
- 5.1 s-1 for (2R,3S)-3-isopropylmalate (mutant E57V/S72I/R85M/Y86A/M208T/F217Y/V238M/R310M, pH 8.0, 37°C); Thermus thermophilus [Suzuki 2010]
- 5.7 s-1 for (2R,3S)-3-isopropylmalate (wild-type (2R,3S)-3-isopropylmalate dehydrogenase, pH 8.0, 37°C); Thermus thermophilus [Suzuki 2010]
- 5.8 s-1 for (2R,3S)-3-isopropylmalate (pressure 200 MPa, 20°C, pH not specified in the publication); Shewanella oneidensis [Kasahara 2009]
- 50.1 s-1 for (2R,3S)-3-isopropylmalate (pH 8.0, 70°C, mutant enzyme A31G/G43A/A709G); Thermus thermophilus [Suzuki 2001]
- 50.1 s-1 for NAD+ (pH 8.0, 70°C, mutant enzyme A31G/G43A/A709G); Thermus thermophilus [Suzuki 2001]
- 50.5 s-1 for NAD+ (mutant enzyme L106M, at pH 7.6 and 25°C); Shewanella oneidensis [Hamajima 2016]
- 54 s-1 for NAD+ (pH 8.0, 60°C, mutant V126M); Thermus thermophilus [Suzuki 2002]
- 6 s-1 for 3-isopropylmalate (pH 7.5, 70°C, recombinant mutant R284G); Sulfurisphaera tokodaii [Sasaki 2008]
- 6 s-1 for NAD+ (pH 8.0, 40°C, mutant V126I); Thermus thermophilus [Suzuki 2002]
- 6 s-1 for tert-butylmalate (pH 7.6); Escherichia coli [Wallon 1997b]
- 6.22 s-1 for (2R,3S)-3-isopropylmalate (wild-type, pH not specified in the publication, temperature not specified in the publication); Arabidopsis thaliana [He 2011a]
- 6.8 s-1 for 3-isopropylmalate (pH 7.5, 70°C, recombinant mutant F3S); Sulfurisphaera tokodaii [Sasaki 2008]
- 6.9 s-1 for 3-isopropylmalate (pH 7.5, 70°C, recombinant wild-type enzyme); Sulfurisphaera tokodaii [Sasaki 2008]
- 63.6 s-1 for (2R,3S)-3-isopropylmalate (pH 8.0, 70°C, mutant enzyme G43A); Thermus thermophilus [Suzuki 2001]
- 63.6 s-1 for NAD+ (pH 8.0, 70°C, mutant enzyme G43A); Thermus thermophilus [Suzuki 2001]
- 69 s-1 for isopropylmalate (pH 7.6, 40°C); Escherichia coli [Wallon 1997b]
- 69 s-1 for NAD+ (pH 7.6, 40°C, reaction with isopropylmalate); Escherichia coli [Wallon 1997b]
- 7.2 s-1 for (2R,3S)-3-isopropylmalate (pH 8.0, 40°C, mutant enzyme A31G/G43A/A709G); Thermus thermophilus [Suzuki 2001]
- 7.2 s-1 for NAD+ (pH 8.0, 40°C, mutant enzyme A31G/G43A/A709G); Thermus thermophilus [Suzuki 2001]
- 7.5 s-1 for 3-isopropylmalate (pH 7.5, 70°C, recombinant mutant L288P); Sulfurisphaera tokodaii [Sasaki 2008]
- 7.6 s-1 for (2R,3S)-3-isopropylmalate (pressure 100 MPa, 20°C, pH not specified in the publication); Shewanella oneidensis [Kasahara 2009]
- 7.8 s-1 for 3-isopropylmalate (pH 7.5, 70°C, recombinant mutant F3S/L288P); Sulfurisphaera tokodaii [Sasaki 2008]
- 70 s-1 for ethylmalate (pH 7.6); Escherichia coli [Wallon 1997b]
- 79 s-1 for NAD+ (pH 8.0, 70°C, wild-type enzyme); Thermus thermophilus [Akanuma 2019]
- 8 s-1 for isopropylmalate (pH 7.6, 70°C); Thermus thermophilus [Wallon 1997b]
- 8 s-1 for NAD+ (pH 7.6, 70°C, reaction with isopropylmalate); Thermus thermophilus [Wallon 1997b]
- 8.3 s-1 for 3-isopropylmalate (mutant Glu253Trp); Bacillus subtilis [Ohkuri 2007]
- 8.4 s-1 for (2R,3S)-3-isopropylmalate (pressure 150 MPa, 20°C, pH not specified in the publication); Shewanella oneidensis [Kasahara 2009]
- 8.5 s-1 for (2R,3S)-3-isopropylmalate (at pH 8.0 and 60°C); Sulfolobus acidocaldarius [Takahashi 2016]
- 8.5 s-1 for NAD+ (pH 8.0, 40°C, mutant V126L); Thermus thermophilus [Suzuki 2002]
- 9 s-1 for NAD+ (pH 8.0, 60°C, mutant V126A); Thermus thermophilus [Suzuki 2002]
- 9.05 s-1 for (2R,3S)-3-isopropylmalate (wild-type, pH not specified in the publication, temperature not specified in the publication); Arabidopsis thaliana [He 2011a]
- 9.5 s-1 for 3-isopropylmalate (mutant Glu253Ala); Bacillus subtilis [Ohkuri 2007]
- 9.6 s-1 for (2R,3S)-3-isopropylmalate (mutant enzyme I268A, at pH 7.6 and 25°C); Shewanella benthica [Hamajima 2016]
- 9.9 s-1 for 3-isopropylmalate (mutant Glu253Gln); Bacillus subtilis [Ohkuri 2007]

kcat/KM:
- 0.009 mM-1 s-1 for (2R,3S)-3-isopropylmalate (mutant enzyme R136K, at pH 7.5 and 25°C); Arabidopsis thaliana [Lee 2016]
- 0.038 mM-1 s-1 for 3-(2'-methylthio)ethylmalate (wild-type, pH not specified in the publication, temperature not specified in the publication); Arabidopsis thaliana [He 2011a]
- 0.1 mM-1 s-1 for 3-(2'-methylthio)ethylmalate (mutant F137L, pH not specified in the publication, temperature not specified in the publication); Arabidopsis thaliana [He 2011a]
- 0.109 mM-1 s-1 for (2R,3S)-3-isopropylmalate (mutant enzyme D292N, at pH 7.5 and 25°C); Arabidopsis thaliana [Lee 2016]
- 0.12 mM-1 s-1 for NAD+ (wild-type (2R,3S)-3-isopropylmalate dehydrogenase, pH 8.0, 37°C); Thermus thermophilus [Suzuki 2010]
- 0.16 mM-1 s-1 for (2R,3S)-3-isopropylmalate (mutant R85V/Y86A, pH 8.0, 37°C); Thermus thermophilus [Suzuki 2010]
- 0.18 mM-1 s-1 for (2R,3S)-3-isopropylmalate (wild-type (2R,3S)-3-isopropylmalate dehydrogenase, pH 8.0, 37°C); Thermus thermophilus [Suzuki 2010]
- 0.192 mM-1 s-1 for (2R,3S)-3-isopropylmalate (mutant enzyme R146K, at pH 7.5 and 25°C); Arabidopsis thaliana [Lee 2016]
- 0.23 mM-1 s-1 for NAD+ (mutant R85V/Y86A, pH 8.0, 37°C); Thermus thermophilus [Suzuki 2010]
- 0.25 mM-1 s-1 for NAD+ (mutant H15Y/E57V/S72I/R85M/Y86A/M208T/F217Y/V238M/R310M, pH 8.0, 37°C); Thermus thermophilus [Suzuki 2010]
- 0.33 mM-1 s-1 for (2R,3S)-3-isopropylmalate (mutant E57V/S72I/R85M/Y86A/M208T/V238M/R310M, pH 8.0, 37°C); Thermus thermophilus [Suzuki 2010]
- 0.33 mM-1 s-1 for 3-(2'-methylthio)ethylmalate (wild-type, pH not specified in the publication, temperature not specified in the publication); Arabidopsis thaliana [He 2011a]
- 0.33 mM-1 s-1 for NAD+ (mutant E57V/S72I/R85M/Y86A/M208T/V238M/R310M, pH 8.0, 37°C); Thermus thermophilus [Suzuki 2010]
- 0.38 mM-1 s-1 for NAD+ (mutant E57V/S72I/R85M/Y86A/M208T/F217Y/V238M, pH 8.0, 37°C); Thermus thermophilus [Suzuki 2010]
- 0.4 mM-1 s-1 for (2R,3S)-3-isopropylmalate (mutant E57V/S72I/R85M/Y86A/M208T/F217Y/V238M, pH 8.0, 37°C); Thermus thermophilus [Suzuki 2010]
- 0.41 mM-1 s-1 for NAD+ (wild-type HICDH, pH 8.0, 37°C); Thermus thermophilus [Suzuki 2010]
- 0.429 mM-1 s-1 for (2R,3S)-3-isopropylmalate (mutant enzyme R146A, at pH 7.5 and 25°C); Arabidopsis thaliana [Lee 2016]
- 0.49 mM-1 s-1 for (2R,3S)-3-isopropylmalate (mutant H15Y/E57V/S72I/R85M/Y86A/M208T/F217Y/V238M/R310M, pH 8.0, 37°C); Thermus thermophilus [Suzuki 2010]
- 0.75 mM-1 s-1 for (2R,3S)-3-isopropylmalate (wild-type HICDH, pH 8.0, 37°C); Thermus thermophilus [Suzuki 2010]
- 0.94 mM-1 s-1 for (2R,3S)-3-isopropylmalate (mutant E57V/S72I/R85M/Y86A/M208T/F217Y/R310M, pH 8.0, 37°C); Thermus thermophilus [Suzuki 2010]
- 1.1 mM-1 s-1 for NAD+ (mutant E57V/S72I/R85M/Y86A/M208T/F217Y/R310M , pH 8.0, 37°C); Thermus thermophilus [Suzuki 2010]
- 1.36 mM-1 s-1 for D-malate (pH 7.5, 37°C); Escherichia coli [Khan 2020]
- 1.4 mM-1 s-1 for NAD+ (mutant S72I/R85M/Y86A/M208T/F217Y/V238M/R310M, pH 8.0, 37°C); Thermus thermophilus [Suzuki 2010]
- 1.6 mM-1 s-1 for (2R,3S)-3-isopropylmalate (mutant S72I/R85M/Y86A/M208T/F217Y/V238M/R310M, pH 8.0, 37°C); Thermus thermophilus [Suzuki 2010]
- 1.92 mM-1 s-1 for (2R,3S)-3-isopropylmalate (mutant enzyme Y181A, at pH 7.5 and 25°C); Arabidopsis thaliana [Lee 2016]
- 100 mM-1 s-1 for NAD+ (mutant enzyme A266S, at pH 7.6 and 25°C); Shewanella benthica [Hamajima 2016]
- 110 mM-1 s-1 for (2R,3S)-3-isopropylmalate (pressure 200 MPa, 20°C, pH not specified in the publication); Shewanella oneidensis [Kasahara 2009]
- 1150 mM-1 s-1 for (2R,3S)-3-isopropylmalate (pH 7.5, 37°C); Escherichia coli [Khan 2020]
- 1303 mM-1 s-1 for (2R,3S)-3-isopropylmalate (wild type enzyme, at pH 7.5 and 25°C); Arabidopsis thaliana [Lee 2016]
- 1350 mM-1 s-1 for (2R,3S)-3-isopropylmalate (wild type enzyme, at pH 7.6 and 25°C); Shewanella benthica [Hamajima 2016]
- 160 mM-1 s-1 for (2R,3S)-3-isopropylmalate (pressure 150 MPa, 20°C, pH not specified in the publication); Shewanella oneidensis [Kasahara 2009]
- 1700 mM-1 s-1 for (2R,3S)-3-isopropylmalate (at pH 8.0 and 60°C); Sulfolobus acidocaldarius [Takahashi 2016]
- 18.77 mM-1 s-1 for 3-(2'-methylthio)ethylmalate (wild-type, pH not specified in the publication, temperature not specified in the publication); Arabidopsis thaliana [He 2011a]
- 180 mM-1 s-1 for NAD+ (wild type enzyme, at pH 7.6 and 25°C); Shewanella benthica [Hamajima 2016]
- 180.3 mM-1 s-1 for (2R,3S)-3-isopropylmalate (mutant enzyme V235A, at pH 7.5 and 25°C); Arabidopsis thaliana [Lee 2016]
- 19.29 mM-1 s-1 for (2R,3S)-3-isopropylmalate (mutant enzyme L132A, at pH 7.5 and 25°C); Arabidopsis thaliana [Lee 2016]
- 190 mM-1 s-1 for NAD+ (mutant enzyme M106L, at pH 7.6 and 25°C); Shewanella benthica [Hamajima 2016]
- 2.14 mM-1 s-1 for (2R,3S)-3-isopropylmalate (mutant enzyme R174K, at pH 7.5 and 25°C); Arabidopsis thaliana [Lee 2016]
- 2.59 mM-1 s-1 for 3-(2'-methylthio)ethylmalate (mutant L134F, pH not specified in the publication, temperature not specified in the publication); Arabidopsis thaliana [He 2011a]
- 20.3 mM-1 s-1 for (2R,3S)-3-isopropylmalate (mutant L133F, pH not specified in the publication, temperature not specified in the publication); Arabidopsis thaliana [He 2011a]
- 24.47 mM-1 s-1 for (2R,3S)-3-isopropylmalate (wild-type, pH not specified in the publication, temperature not specified in the publication); Arabidopsis thaliana [He 2011a]
- 24.83 mM-1 s-1 for (2R,3S)-3-isopropylmalate (mutant enzyme L133A, at pH 7.5 and 25°C); Arabidopsis thaliana [Lee 2016]
- 25.7 mM-1 s-1 for (2R,3S)-3-isopropylmalate (mutant L134F, pH not specified in the publication, temperature not specified in the publication); Arabidopsis thaliana [He 2011a]
- 270 mM-1 s-1 for (2R,3S)-3-isopropylmalate (mutant enzyme I268A, at pH 7.6 and 25°C); Shewanella benthica [Hamajima 2016]
- 32.32 mM-1 s-1 for (2R,3S)-3-isopropylmalate (mutant enzyme Y181F, at pH 7.5 and 25°C); Arabidopsis thaliana [Lee 2016]
- 336.3 mM-1 s-1 for (2R,3S)-3-isopropylmalate (mutant F137L, pH not specified in the publication, temperature not specified in the publication); Arabidopsis thaliana [He 2011a]
- 34 mM-1 s-1 for (2R,3S)-3-isopropylmalate (pressure 250 MPa, 20°C, pH not specified in the publication); Shewanella oneidensis [Kasahara 2009]
- 340 mM-1 s-1 for (2R,3S)-3-isopropylmalate (pressure 200 MPa, 20°C, pH not specified in the publication); Shewanella benthica [Kasahara 2009]
- 4.2 mM-1 s-1 for NAD+ (mutant E57V/S72I/R85M/Y86A/M208T/F217Y/V238M/R310M, pH 8.0, 37°C); Thermus thermophilus [Suzuki 2010]
- 4.76 mM-1 s-1 for 3-(2'-methylthio)ethylmalate (mutant L133F, pH not specified in the publication, temperature not specified in the publication); Arabidopsis thaliana [He 2011a]
- 400 mM-1 s-1 for (2R,3S)-3-isopropylmalate (pressure 50 MPa, 20°C, pH not specified in the publication); Shewanella benthica [Kasahara 2009]
- 440 mM-1 s-1 for (2R,3S)-3-isopropylmalate (pressure 150 MPa, 20°C, pH not specified in the publication); Shewanella benthica [Kasahara 2009]
- 440 mM-1 s-1 for homoisocitrate (at pH 8.0 and 60°C); Sulfolobus acidocaldarius [Takahashi 2016]
- 5.4 mM-1 s-1 for (2R,3S)-3-isopropylmalate (mutant E57V/S72I/R85M/Y86A/M208T/F217Y/V238M/R310M, pH 8.0, 37°C); Thermus thermophilus [Suzuki 2010]
- 560 mM-1 s-1 for (2R,3S)-3-isopropylmalate (pressure 50 MPa, 20°C, pH not specified in the publication); Shewanella oneidensis [Kasahara 2009]
- 570 mM-1 s-1 for (2R,3S)-3-isopropylmalate (wild-type, pH not specified in the publication, temperature not specified in the publication); Arabidopsis thaliana [He 2011a]
- 590 mM-1 s-1 for (2R,3S)-3-isopropylmalate (mutant enzyme A266S, at pH 7.6 and 25°C); Shewanella benthica [Hamajima 2016]
- 60 mM-1 s-1 for NAD+ (mutant enzyme I268A, at pH 7.6 and 25°C); Shewanella benthica [Hamajima 2016]
- 600 mM-1 s-1 for (2R,3S)-3-isopropylmalate (pressure 0.1 MPa, 20°C, pH not specified in the publication); Shewanella benthica [Kasahara 2009]
- 620 mM-1 s-1 for (2R,3S)-3-isopropylmalate (mutant enzyme M106L, at pH 7.6 and 25°C); Shewanella benthica [Hamajima 2016]
- 700 mM-1 s-1 for (2R,3S)-3-isopropylmalate (pressure 100 MPa, 20°C, pH not specified in the publication); Shewanella benthica [Kasahara 2009]
- 870 mM-1 s-1 for (2R,3S)-3-isopropylmalate (pressure 100 MPa, 20°C, pH not specified in the publication); Shewanella oneidensis [Kasahara 2009]
- 91.21 mM-1 s-1 for (2R,3S)-3-isopropylmalate (mutant enzyme Y181H, at pH 7.5 and 25°C); Arabidopsis thaliana [Lee 2016]
- 93 mM-1 s-1 for (2R,3S)-3-isopropylmalate (pressure 250 MPa, 20°C, pH not specified in the publication); Shewanella benthica [Kasahara 2009]
- 930 mM-1 s-1 for (2R,3S)-3-isopropylmalate (pressure 0.1 MPa, 20°C, pH not specified in the publication); Shewanella oneidensis [Kasahara 2009]
- 983.7 mM-1 s-1 for (2R,3S)-3-isopropylmalate (wild-type, pH not specified in the publication, temperature not specified in the publication); Arabidopsis thaliana [He 2011a]

References:
[Dean 1995] Dean, A.M.; Dvorak, L. The role of glutamate 87 in the kinetic mechanism of Thermus thermophilus isopropylmalate dehydrogenase (1995), Protein Sci., 4, 2156-2167.
[Suzuki 2001] Suzuki, T.; Yasugi, M.; Arisaka, F.; Yamagishi, A.; Oshima, T. Adaptation of a thermophilic enzyme, 3-isopropylmalate dehydrogenase, to low temperatures (2001), Protein Eng., 14, 85-91.
[Akanuma 1997] Akanuma, S.; Qu, C.; Yamagishi, A.; Tanaka, N.; Oshima, T. Effect of polar side chains at position 172 on thermal stability of 3-isopropylmalate dehydrogenase from Thermus thermophilus (1997), FEBS Lett., 410, 141-144.
[Chen 1996] Chen, R.; Greer, A.; Dean, A.M. Redesigning secondary structure to invert coenzyme specificity in isopropylmalate dehydrogenase (1996), Proc. Natl. Acad. Sci. USA, 93, 12171-12176.
[Matsunami 1998] Matsunami, H.; Kawaguchi, H.; Inagaki, K.; Eguchi, T.; Kakinuma, K.; Tanaka, H. Overproduction and substrate specificity of 3-isopropylmalate dehydrogenase from Thiobacillus ferrooxidans (1998), Biosci. Biotechnol. Biochem., 62, 372-373.
[Wallon 1997b] Wallon, G.; Yamamoto, K.; Kirino, H.; Yamagishi, A.; Lovett, S.T.; Petsko, G.A.; Oshima, T. Purification, catalytic properties and thermostability of 3-isopropylmalate dehydrogenase from Escherichia coli (1997), Biochim. Biophys. Acta, 1337, 105-112.
[Suzuki 2002] Suzuki, T.; Yasugi, M.; Arisaka, F.; Oshima, T.; Yamagishi, A. Cold-adaptation mechanism of mutant enzymes of 3-isopropylmalate dehydrogenase from Thermus thermophilus (2002), Protein Eng., 15, 471-476.
[Watanabe 2006a] Watanabe, K.; Yamagishi, A. The effects of multiple ancestral residues on the Thermus thermophilus 3-isopropylmalate dehydrogenase (2006), FEBS Lett., 580, 3867-3871.
[Suzuki 1997] Suzuki, T.; Inoki, Y.; Yamagishi, A.; Iwasaki, T.; Wakagi, T.; Oshima, T. Molecular and phylogenetic characterization of isopropylmalate dehydrogenase of a thermoacidophilic archaeon, Sulfolobus sp. strain 7 (1997), J. Bacteriol., 179, 1174-1179.
[Ohkuri 2007] Ohkuri, T.; Yamagishi, A. The effects of mutations at position 253 on the thermostability of the Bacillus subtilis 3-isopropylmalate dehydrogenase subunit interface (2007), J. Biochem., 141, 791-797.
[Sasaki 2008] Sasaki, M.; Uno, M.; Akanuma, S.; Yamagishi, A. Random mutagenesis improves the low-temperature activity of the tetrameric 3-isopropylmalate dehydrogenase from the hyperthermophile Sulfolobus tokodaii (2008), Protein Eng. Des. Sel., 21, 721-727.
[Suzuki 2010] Suzuki, Y.; Asada, K.; Miyazaki, J.; Tomita, T.; Kuzuyama, T.; Nishiyama, M. Enhancement of latent 3-isopropylmalate dehydrogenase activity of promiscuous homoisocitrate dehydrogenase by directed evolution (2010), Biochem. J., 431, 401-410.
[Kasahara 2009] Kasahara, R.; Sato, T.; Tamegai, H.; Kato, C. Piezo-adapted (2R,3S)-3-isopropylmalate dehydrogenase of the obligate piezophile Shewanella benthica DB21MT-2 isolated from the 11,000-m depth of the Mariana Trench (2009), Biosci. Biotechnol. Biochem., 73, 2541-2543.
[Graczer 2013] Graczer, E.; Lionne, C.; Zavodszky, P.; Chaloin, L.; Vas, M. Transient kinetic studies reveal isomerization steps along the kinetic pathway of Thermus thermophilus 3-isopropylmalate dehydrogenase (2013), FEBS J., 280, 1764-1772.
[He 2011a] He, Y.; Galant, A.; Pang, Q.; Strul, J.; Balogun, S.; Jez, J.; Chen, S. Structural and functional evolution of isopropylmalate dehydrogenases in the leucine and glucosinolate pathways of Arabidopsis thaliana (2011), J. Biol. Chem., 286, 28794-28801.
[Graczer 2016] Graczer, E.; Szimler, T.; Garamszegi, A.; Konarev, P.V.; Labas, A.; Olah, J.; Pallo, A.; Svergun, D.I.; Merli, A.; Zavodszky, P.; Weiss, M.S.; Vas, M. Dual role of the active site residues of Thermus thermophilus 3-isopropylmalate dehydrogenase: chemical catalysis and domain closure (2016), Biochemistry, 55, 560-574.
[Hamajima 2016] Hamajima, Y.; Nagae, T.; Watanabe, N.; Ohmae, E.; Kato-Yamada, Y.; Kato, C. Pressure adaptation of 3-isopropylmalate dehydrogenase from an extremely piezophilic bacterium is attributed to a single amino acid substitution (2016), Extremophiles, 20, 177-186.
[Takahashi 2016] Takahashi, K.; Nakanishi, F.; Tomita, T.; Akiyama, N.; Lassak, K.; Albers, S.V.; Kuzuyama, T.; Nishiyama, M. Characterization of two ?-decarboxylating dehydrogenases from Sulfolobus acidocaldarius (2016), Extremophiles, 20, 843-853.
[Graczer 2015] Graczer, E.; Pallo, A.; Olah, J.; Szimler, T.; Konarev, P.V.; Svergun, D.I.; Merli, A.; Zavodszky, P.; Weiss, M.S.; Vas, M. Glutamate 270 plays an essential role in K+-activation and domain closure of Thermus thermophilus isopropylmalate dehydrogenase (2015), FEBS Lett., 589, 240-245.
[Lee 2016] Lee, S.G.; Nwumeh, R.; Jez, J.M. Structure and mechanism of isopropylmalate dehydrogenase from Arabidopsis thaliana: insights on leucine and aliphatic glucosinolate biosynthesis (2016), J. Biol. Chem., 291, 13421-13430.
[Kotsuka 1996] Kotsuka, T.; Akanuma, S.; Tomuro, M.; Yamagishi, A.; Oshima, T. Further stabilization of 3-isopropylmalate dehydrogenase of an extreme thermophile, Thermus thermophilus, by a suppressor mutation method (1996), J. Bacteriol., 178, 723-727 .
[Khan 2020] Khan, M.S.; Gargiulo, S.; Soumillion, P. Promiscuous activity of 3-isopropylmalate dehydrogenase produced at physiological level affords Escherichia coli growth on D-malate (2020), FEBS Lett., 594, 2421-2430 .
[Furukawa 2020] Furukawa, R.; Toma, W.; Yamazaki, K.; Akanuma, S. Ancestral sequence reconstruction produces thermally stable enzymes with mesophilic enzyme-like catalytic properties (2020), Sci. Rep., 10, 15493 .
[Akanuma 2019] Akanuma, S.; Bessho, M.; Kimura, H.; Furukawa, R.; Yokobori, S.; Yamagishi, A. Establishment of mesophilic-like catalytic properties in a thermophilic enzyme without affecting its thermal stability (2019), Sci. Rep., 9, 9346 .